Organism: Homo sapiens
EC: 3.4.24.65
Location: Secreted; extracellular space; extracellular matrix (Probable)
General function: Involved in metalloendopeptidase activity
Specific function: May be involved in tissue injury and remodeling. Has significant elastolytic activity. Can accept large and small amino acids at the P1' site, but has a preference for leucine. Aromatic or hydrophobic residues are preferred at the P1 site, with small hydrophobic residues (preferably alanine) occupying P3
Domains: Hemopexin (PF00045), Peptidase_M10 (PF00413), PG_binding_1 (PF01471)

## Associated metabolites
Calcium; Acetohydroxamic Acid (PMID 16899369, 15809432, 17269766, 16959356); Marimastat (PMID 10852638, 10669951); Elastin

## Gene Ontology
Component: extracellular matrix; extracellular region part
Function: cation binding; metalloendopeptidase activity; endopeptidase activity; metallopeptidase activity; peptidase activity, acting on l-amino acid peptides; peptidase activity; calcium ion binding; zinc ion binding; transition metal ion binding; hydrolase activity; catalytic activity; binding; metal ion binding; ion binding
Process: macromolecule metabolic process; metabolic process; protein metabolic process; proteolysis

## References
PMID 14702039, PMID 15489334, PMID 8226919, PMID 9115292, PMID 11575928, PMID 11575929

Protein: Macrophage metalloelastase (gene MMP12, UniProt P39900, HMDBP07803, locus 11q22.3); also called ME, MME, MMP-12, Macrophage elastase, Matrix metalloproteinase-12, hME